SEC17 (SGD:S000000146)
Organism: Saccharomyces cerevisiae S288C
Type: Gene Ontology causal activity model

Annotated activities:
- SEC17 has ATPase activator activity [direct assay: PMID 10387016]
- SEC17 acts in autophagy [mutant phenotype: PMID 11694599]
- SEC17 acts in SNARE complex disassembly [direct assay: PMID 18650938]
- SEC17 acts in vacuole fusion, non-autophagic [direct assay: PMID 9685264]
- SEC17 acts in vesicle fusion with Golgi apparatus [direct assay: PMID 1601878]
- SEC17 has soluble NSF attachment protein activity; input SEC18 [physical interaction: PMID 10387016]
- SEC17 has soluble NSF attachment protein activity [direct assay: PMID 11994317]
Other statements:
- SEC17 (located in cytosol) [direct assay: PMID 8636207]
- SEC17 (located in fungal-type vacuole membrane) [high throughput direct assay: PMID 26928762]
- SEC17 (part of SNARE complex) [physical interaction: PMID 10397773]